8-methyldiaporthin biosynthetic gene cluster (FunBGCs FBGC00564)

Organism: Aspergillus oryzae RIB40
Core enzymes: NR-PKS

Genes, in cluster order
- aoiF (AO090010000047; XP_001827097.1; 423 aa, +): methyltransferase AoiF
- aoiG (AO090010000048; XP_023094012.1; 2121 aa, +): polyketide synthase AoiG
- aoiH (AO090010000049; XP_001827099.3; 387 aa, +): transcription factor AoiH
- aoiI (315 aa, -): 2OG-Fe(II)-dependent dioxygenase AoiI

References: PMID 22447538, doi:10.1002/cbic.201200107